EC 2.9.1.3: tRNA 2-selenouridine synthase

Reaction catalysed:
- 5-methylaminomethyl-2-thiouridine(34) in tRNA + selenophosphate + (2E)-geranyl diphosphate + H2O + H(+) = 5-methylaminomethyl-2-selenouridine(34) in tRNA + (2E)-thiogeraniol + phosphate + diphosphate
Comments:
- This bacterial enzyme converts 5-methylaminomethyl-2-uridine and 5-carboxymethylaminomethyl-2-uridine to the respective selenouridine forms in a two-step process that involves geranylation and subsequent phosphoselenation of the resulting geranylated intermediates.
- The resultant seleno-phosphorylated uridine intermediates further react with a water molecule to release a phosphate anion and 2-selenouridine tRNA.
- The enzyme contains a rhodanese domain.
Class: Transferases (EC 2.-.-.-) > Transferring selenium-containing groups (EC 2.9.-.-) > Selenotransferases (EC 2.9.1.-)
Rhea reactions: 5-methylaminomethyl-2-thiouridine(34) in tRNA + selenophosphate + (2E)-geranyl diphosphate + H2O + H(+) = 5-methylaminomethyl-2-selenouridine(34) in tRNA + (2E)-thiogeraniol + phosphate + diphosphate (RHEA:42716)

Swiss-Prot proteins (102 in 102 organisms):
- Aeromonas hydrophila subsp. hydrophila (strain ATCC 7966 / DSM 30187 / BCRC 13018 / CCUG 14551 / JCM 1027 / KCTC 2358 / NCIMB 9240 / NCTC 8049): selU (A0KKE6)
- Aeromonas salmonicida (strain A449): selU (A4SMM2)
- Alcanivorax borkumensis (strain ATCC 700651 / DSM 11573 / NCIMB 13689 / SK2): selU (Q0VNT0)
- Azotobacter vinelandii (strain DJ / ATCC BAA-1303): selU (C1DNN5)
- Bdellovibrio bacteriovorus (strain ATCC 15356 / DSM 50701 / NCIMB 9529 / HD100): selU (Q6MK43)
- Bordetella bronchiseptica (strain ATCC BAA-588 / NCTC 13252 / RB50) (Alcaligenes bronchisepticus): selU (Q7WE96)
- Bordetella petrii (strain ATCC BAA-461 / DSM 12804 / CCUG 43448 / CIP 107267 / Se-1111R): selU (A9I3Z9)
- Chromohalobacter israelensis (strain ATCC BAA-138 / DSM 3043 / CIP 106854 / NCIMB 13768 / 1H11) (Chromohalobacter salexigens): selU (Q1R084)
- Colwellia psychrerythraea (strain 34H / ATCC BAA-681) (Vibrio psychroerythus): selU (Q488J6)
- Cronobacter sakazakii (strain ATCC BAA-894) (Enterobacter sakazakii): selU (A7MJZ3)
- Cupriavidus necator (strain ATCC 17699 / DSM 428 / KCTC 22496 / NCIMB 10442 / H16 / Stanier 337) (Ralstonia eutropha): selU (Q0KEU1)
- Cupriavidus pinatubonensis (strain JMP 134 / LMG 1197) (Cupriavidus necator (strain JMP 134)): selU (Q476K0)
- Cupriavidus taiwanensis (strain DSM 17343 / BCRC 17206 / CCUG 44338 / CIP 107171 / LMG 19424 / R1) (Ralstonia taiwanensis (strain LMG 19424)): selU (B2AGP0)
- Ectopseudomonas mendocina (strain ymp) (Pseudomonas mendocina): selU (A4XV44)
- Escherichia coli (strain 55989 / EAEC): selU (B7L7D0)
- Escherichia coli (strain ATCC 8739 / DSM 1576 / NBRC 3972 / NCIMB 8545 / WDCM 00012 / Crooks): selU (B1IZ97)
- Escherichia coli (strain K12 / DH10B): selU (B1XFT8)
- Escherichia coli (strain K12 / MC4100 / BW2952): selU (C4ZUV3)
- Escherichia coli (strain K12): selU (P33667)
- Escherichia coli (strain SE11): selU (B6I0F4)
- Escherichia coli (strain SMS-3-5 / SECEC): selU (B1LKC2)
- Escherichia coli (strain UTI89 / UPEC): selU (Q1RF31)
- Escherichia coli O127:H6 (strain E2348/69 / EPEC): selU (B7UKI1)
- Escherichia coli O139:H28 (strain E24377A / ETEC): selU (A7ZIR0)
- Escherichia coli O157:H7: selU (Q8XCZ2)
- Escherichia coli O157:H7 (strain EC4115 / EHEC): selU (B5YPM0)
- Escherichia coli O17:K52:H18 (strain UMN026 / ExPEC): selU (B7N958)
- Escherichia coli O1:K1 / APEC: selU (A1A8G9)
- Escherichia coli O45:K1 (strain S88 / ExPEC): selU (B7ME26)
- Escherichia coli O6:H1 (strain CFT073 / ATCC 700928 / UPEC): selU (Q8FK67)
- Escherichia coli O6:K15:H31 (strain 536 / UPEC): selU (Q0TKD8)
- Escherichia coli O8 (strain IAI1): selU (B7M4K7)
- Escherichia coli O81 (strain ED1a): selU (B7MQL5)
- Escherichia coli O9:H4 (strain HS): selU (A7ZXF7)
- Escherichia fergusonii (strain ATCC 35469 / DSM 13698 / CCUG 18766 / IAM 14443 / JCM 21226 / LMG 7866 / NBRC 102419 / NCTC 12128 / CDC 0568-73): selU (B7LJH5)
- Hahella chejuensis (strain KCTC 2396): selU (Q2SQB9)
- Hydrogenovibrio crunogenus (strain DSM 25203 / XCL-2) (Thiomicrospira crunogena): selU (Q31GV5)
- Marinobacter nauticus (strain ATCC 700491 / DSM 11845 / VT8) (Marinobacter aquaeolei): selU (A1U6R9)
- Nitrosomonas europaea (strain ATCC 19718 / CIP 103999 / KCTC 2705 / NBRC 14298): selU (Q82WE9)
- Nitrosomonas eutropha (strain DSM 101675 / C91 / Nm57): selU (Q0AFI5)
- Photobacterium profundum (strain SS9): selU (Q6LP06)
- Proteus mirabilis (strain HI4320): selU (B4F2U3)
- Pseudomonas aeruginosa (strain ATCC 15692 / DSM 22644 / CIP 104116 / JCM 14847 / LMG 12228 / 1C / PRS 101 / PAO1): selU (Q9I382)
- Pseudomonas aeruginosa (strain LESB58): selU (B7UV78)
- Pseudomonas aeruginosa (strain UCBPP-PA14): selU (Q02KC8)
- Pseudomonas entomophila (strain DSM 28517 / CCUG 61470 / CECT 7985 / L48): selU (Q1IEL0)
- Pseudomonas fluorescens (strain ATCC BAA-477 / NRRL B-23932 / Pf-5): selU (Q4KEE7)
- Pseudomonas fluorescens (strain Pf0-1): selU (Q3K9R2)
- Pseudomonas paraeruginosa (strain DSM 24068 / PA7) (Pseudomonas aeruginosa (strain PA7)): selU (A6V7E9)
- Pseudomonas putida (strain ATCC 47054 / DSM 6125 / CFBP 8728 / NCIMB 11950 / KT2440): selU (Q88PM7)
- Pseudomonas putida (strain ATCC 700007 / DSM 6899 / JCM 31910 / BCRC 17059 / LMG 24140 / F1): selU (A5VYQ1)
- Pseudomonas putida (strain GB-1): selU (B0KPF4)
- Pseudomonas putida (strain W619): selU (B1JDU1)
- Pseudomonas savastanoi pv. phaseolicola (strain 1448A / Race 6) (Pseudomonas syringae pv. phaseolicola (strain 1448A / Race 6)): selU (Q48NL9)
- Pseudomonas syringae pv. syringae (strain B728a): selU (Q4ZYK5)
- Pseudomonas syringae pv. tomato (strain ATCC BAA-871 / DC3000): selU (Q889F6)
- Psychromonas ingrahamii (strain DSM 17664 / CCUG 51855 / 37): selU (A1SRN6)
- Salmonella agona (strain SL483): selU (B5EYB4)
- Salmonella arizonae (strain ATCC BAA-731 / CDC346-86 / RSK2980): selU (A9MLB3)
- Salmonella choleraesuis (strain SC-B67): selU (Q57S51)
- Salmonella dublin (strain CT_02021853): selU (B5FLM4)
- Salmonella enteritidis: selU (Q9S4Y8)
- Salmonella enteritidis PT4 (strain P125109): selU (B5QUA2)
- Salmonella gallinarum (strain 287/91 / NCTC 13346): selU (B5R637)
- Salmonella heidelberg (strain SL476): selU (B4T9K6)
- Salmonella newport (strain SL254): selU (B4SXL9)
- Salmonella paratyphi A (strain AKU_12601): selU (B5BD19)
- Salmonella paratyphi A (strain ATCC 9150 / SARB42): selU (Q5PCH1)
- Salmonella paratyphi B (strain ATCC BAA-1250 / SPB7): selU (A9MW55)
- Salmonella paratyphi C (strain RKS4594): selU (C0PVG5)
- Salmonella schwarzengrund (strain CVM19633): selU (B4TMJ2)
- Salmonella typhi: selU (Q8Z8R4)
- Salmonella typhimurium (strain LT2 / SGSC1412 / ATCC 700720): selU (Q8ZR88)
- Serratia proteamaculans (strain 568): selU (A8GFD0)
- Shewanella amazonensis (strain ATCC BAA-1098 / SB2B): selU (A1S1Z4)
- Shewanella baltica (strain OS155 / ATCC BAA-1091): selU (A3DA85)
- Shewanella baltica (strain OS185): selU (A6WHQ4)
- Shewanella baltica (strain OS195): selU (A9KW78)
- Shewanella baltica (strain OS223): selU (B8EBN0)
- Shewanella denitrificans (strain OS217 / ATCC BAA-1090 / DSM 15013): selU (Q12SQ2)
- Shewanella frigidimarina (strain NCIMB 400): selU (Q089T3)
- Shewanella halifaxensis (strain HAW-EB4): selU (B0TMW0)
- Shewanella loihica (strain ATCC BAA-1088 / PV-4): selU (A3Q958)
- Shewanella oneidensis (strain ATCC 700550 / JCM 31522 / CIP 106686 / LMG 19005 / NCIMB 14063 / MR-1): selU (Q8EKA0)
- Shewanella pealeana (strain ATCC 700345 / ANG-SQ1): selU (A8GYV2)
- Shewanella piezotolerans (strain WP3 / JCM 13877): selU (B8CH52)
- Shewanella putrefaciens (strain CN-32 / ATCC BAA-453): selU (A4YBC0)
- Shewanella sediminis (strain HAW-EB3): selU (A8G1H1)
- Shewanella sp. (strain ANA-3): selU (A0KRK0)
- Shewanella sp. (strain MR-4): selU (Q0HNW2)
- Shewanella sp. (strain MR-7): selU (Q0I0D0)
- Shewanella sp. (strain W3-18-1): selU (A1RP95)
- Shewanella woodyi (strain ATCC 51908 / MS32): selU (B1KN07)
- Shigella boydii serotype 18 (strain CDC 3083-94 / BS512): selU (B2TTA2)
- Shigella boydii serotype 4 (strain Sb227): selU (Q324Z4)
- Shigella dysenteriae serotype 1 (strain Sd197): selU (Q32J96)
- Shigella flexneri: selU (Q83SD5)
- Shigella flexneri serotype 5b (strain 8401): selU (Q0T790)
- Shigella sonnei (strain Ss046): selU (Q3Z4Q0)
- Sulfurimonas denitrificans (strain ATCC 33889 / DSM 1251) (Thiomicrospira denitrificans (strain ATCC 33889 / DSM 1251)): selU (Q30RE2)
- Sulfurovum sp. (strain NBC37-1): selU (A6QBB6)
- Verminephrobacter eiseniae (strain EF01-2): selU (A1WIC3)
